Reaction: H2O + Gly-Gly-Phe <-> Glycine + Gly-Phe (SABIO-RK)

Lactococcus lactis subsp. cremoris: Aminopeptidases (EC 3.4.11), pepT (Q76HM7). Source: Characterization and kinetic analysis of enzyme-substrate recognition by three recombinant lactococcal tripeptidases (PMID 15752689).
  H2O + Gly-Gly-Phe => Gly-Phe + Glycine; rate law Michaelis-Menten; recombinant; pH 7.5, 37 °C; kcat 355 s^-1, concentration(Gly-Gly-Phe) 0.01 M
Lactococcus lactis subsp. hordniae: Aminopeptidases (EC 3.4.11), pepT (Q84BV2). Source: Characterization and kinetic analysis of enzyme-substrate recognition by three recombinant lactococcal tripeptidases (PMID 15752689).
  Gly-Gly-Phe + H2O => Gly-Phe + Glycine; rate law Michaelis-Menten; recombinant; pH 7.5, 37 °C; kcat 639 s^-1, concentration(Gly-Gly-Phe) 0.01 M
Lactococcus lactis subsp. lactis bv. Diacetylactis: Aminopeptidases (EC 3.4.11), pepT (Q76HM5). Source: Characterization and kinetic analysis of enzyme-substrate recognition by three recombinant lactococcal tripeptidases (PMID 15752689).
  Gly-Gly-Phe + H2O => Glycine + Gly-Phe; rate law Michaelis-Menten; recombinant; pH 7.5, 37 °C; concentration(Gly-Gly-Phe) 0.01 M, kcat 453 s^-1